putative colanic acid biosynthesis glycosyltransferase WcaE
KEGG ortholog K13683
Symbol: wcaE
EC: 2.4.-.-

[Pathways]
* Exopolysaccharide biosynthesis (map00543)

[Functional classification]
* KEGG Orthology (KO) > Brite Hierarchies > Protein families: metabolism > Glycosyltransferases
* Glycosyltransferases > Polysaccharide > Bacterial polysaccharide (excluding LPS)

[Genes in model organisms]
* Escherichia coli K-12 MG1655: wcaE

[Cross-references]
* COG: COG0463
* CAZy: GT2

[References]
* Mao Y et al. Insertion mutagenesis of wca reduces acid and heat tolerance of enterohemorrhagic Escherichia coli O157:H7. J Bacteriol 183:3811-5 (2001) doi:10.1128/JB.183.12.3811-3815.2001
* Stevenson G et al. Organization of the Escherichia coli K-12 gene cluster responsible for production of the extracellular polysaccharide colanic acid. J Bacteriol 178:4885-93 (1996) PMID:8759852
